# COL5A1 mutation
KEGG variant 1289v1, Homo sapiens
Type: Loss of function
Gene: COL5A1  collagen alpha-1(V) chain isoform 1 preproprotein

[Variations]
* mutations; OmimVar: 120215

[Networks]
* Cytoskeleton in muscle cells (nt06539)

[Diseases]
* Ehlers-Danlos syndrome (H00802)
* Multifocal fibromuscular dysplasia (H02719)

[References]
* Symoens S et al. Comprehensive molecular analysis demonstrates type V collagen mutations in over 90% of patients with classic EDS and allows to refine diagnostic criteria. Hum Mutat 33:1485-93 (2012) doi:10.1002/humu.22137
* Richer J et al. A Novel Recurrent COL5A1 Genetic Variant Is Associated With a Dysplasia-Associated Arterial Disease Exhibiting Dissections and Fibromuscular  Dysplasia. Arterioscler Thromb Vasc Biol 40:2686-2699 (2020) doi:10.1161/ATVBAHA.119.313885
